Reactions of EC class 5.99.1 outside named pathways (BKMS-react)

1. Benzyl isothiocyanate = benzyl thiocyanate
   enzyme: thiocyanate isomerase (EC 5.99.1.1)
   note: natural substrates
   ids: KEGG R04010; MetaCyc THIOCYANATE-ISOMERASE-RXN; BRENDA BR268
2. DNA segment = DNA segment in reverse orientation
   enzyme:  (EC 5.99.1)
   note: natural substrates, nucleotide
   ids: MetaCyc RXN0-5100